Lipa mouse PMID:20348241
Organism: Mus musculus
Type: Gene Ontology causal activity model
Gene products: Lipa

Activities:
1. activity of Lipa [PMID 20348241]
   is causally upstream of or within bone marrow development [PMID 20348241]

2. activity of Lipa [PMID 20348241]
   is causally upstream of or within cell proliferation in bone marrow [PMID 20348241]

3. activity of Lipa [PMID 20348241]
   is causally upstream of or within myeloid cell differentiation [PMID 20348241]

4. activity of Lipa [PMID 20348241]
   is causally upstream of or within myeloid cell apoptotic process [PMID 20348241]

5. activity of Lipa [PMID 20348241]
   is causally upstream of or within hemopoiesis [PMID 20348241]

6. activity of Lipa [PMID 20348241]
   is causally upstream of or within hematopoietic progenitor cell differentiation [PMID 20348241]